Relations of Homo sapiens MBOAT7 in Comparative Toxicogenomics Database, through Pathway Commons
This database curates links between chemicals and genes. Its gene-to-gene pairs are inferred by rule, often only because both genes are linked to the same chemical, so the cited papers may not show a direct effect.

MBOAT7 has its expression controlled by INS [PMID 28628672].
MBOAT7 is affected by 3-isobutyl-1-methyl-7H-xanthine [PMID 28628672]; 4,4'-sulfonyldiphenol [PMID 34186270]; Bisphenol B [PMID 34186270]; N(alpha)-methyl-L-tryptophan [PMID 31054353]; Resveratrol [PMID 23557933]; Silver [PMID 28959546]; Vitamin E [PMID 19244175]; Zinc deficiency [PMID 18593933]; acrylamide [PMID 32763439]; aflatoxin B1 [PMID 30157460]; all-trans-retinoic acid [PMID 33167477]; benzatropine [PMID 34122009]; benzo[a]pyrene [PMID 27901495]; bisphenol A [PMID 31601247, 34186270]; bisphenol F [PMID 28628672]; dexamethasone [PMID 28628672]; diethyl maleate [PMID 33545341]; ethylparaben [PMID 37690743]; fulvestrant [PMID 31601247]; hydralazine [PMID 17183730]; indometacin [PMID 28628672]; ivermectin [PMID 32959892]; niclosamide [PMID 36318118]; ozone [PMID 35430440]; ribonucleotide.
MBOAT7 is affected by thimerosal [PMID 27188386]; valproic acid [PMID 15901671, 17183730, 23179753, 29154799].